RBG1 (SGD:S000000034)
Organism: Saccharomyces cerevisiae S288C
Type: Gene Ontology causal activity model

Annotated activities:
- RBG1 has GTP binding [direct assay: PMID 23002146]
- RBG1 acts in cellular response to amino acid starvation [genetic interaction: PMID 23899355]
- RBG1 acts in cytoplasmic translation [genetic interaction: PMID 21076151]
Other statements:
- RBG1 (located in cytoplasm) [high throughput direct assay: PMID 14562095]
- RBG1 (located in cytoplasmic stress granule) [high throughput direct assay: PMID 26777405]